Organisms with evidence: Actinoalloteichus caeruleus
Source: MetaCyc
The source copy stores no step order; order and directions below are inferred from shared metabolites.

Reaction steps:
1. ATP + 3-dimethylallyl-4-hydroxybenzoate + 3-amino-4,7-dihydroxy-coumarin => 8-demethylnovobiocic acid + AMP + diphosphate + H+ (EC 6.3.1.15)
   enzyme: 8-demethylnovobiocate synthase [Actinoalloteichus caeruleus], encoded by novL (Q9L9F6); cofactors: Mg2+
2. S-adenosyl-L-methionine + 8-demethylnovobiocic acid => S-adenosyl-L-homocysteine + novobiocic acid + H+ (EC 2.1.1.284)
   enzyme: 8-demethylnovobiocic acid C8-methyltransferase [Actinoalloteichus caeruleus], encoded by novO (Q9L9F3)
3. novobiocic acid + dTDP-4-O-demethyl-β-L-noviose => demethyldecarbamoyl novobiocin + dTDP + H+ (EC 2.4.1.302)
   enzyme: 4-O-demethyl-L-noviosyl transferase [Actinoalloteichus caeruleus], encoded by novM (Q9L9F5); cofactors: Mn2+; inhibited by dTDP-β-L-rhamnose (competitive)
4. S-adenosyl-L-methionine + demethyldecarbamoyl novobiocin => S-adenosyl-L-homocysteine + decarbamoylnovobiocin + H+ (EC 2.1.1.285)
   enzyme: demethyldecarbamoyl novobiocin O-methyltransferase [Actinoalloteichus caeruleus], encoded by novP (Q9L9F2)
5. decarbamoylnovobiocin + carbamoyl phosphate => novobiocin + phosphate (EC 2.1.3.12)
   enzyme: decarbamoylnovobiocin carbamoyltransferase [Actinoalloteichus caeruleus], encoded by novN (Q9L9F4); cofactors: Mg2+; activated by ATP

Genes (5): novL, novO, novM, novP, novN

The pathway described above is: novobiocin biosynthesis

Identifier: PWY-7287
Pathway class: Antibiotic Biosynthesis
Part of: superpathway of novobiocin biosynthesis
Expected taxonomic range: Actinobacteria
